Organism: Homo sapiens
Source: CORUM
Cell line: CHO cells
Purification: bioluminescence resonance energy transfer
Reference: PMID 24530395

Subunits (2):
- HCRTR2 (hypocretin receptor 2): Orexin receptor type 2
- HCRTR1 (hypocretin receptor 1): Orexin/Hypocretin receptor type 1

Complex: HCRTR1-HCRTR2 complex
Synonyms: OX1-OX2 complex
Functions: G protein-coupled receptor signaling pathway; orexin receptor activity
